ZKSCAN1 (zinc finger with KRAB and SCAN domains 1)
Signalling relations curated in SPIKE. Organism: Homo sapiens.

Upstream: ATM regulates (effect not stated) ZKSCAN1 by phosphorylation [Matsuoka 2007, PMID 17525332]